Phosphatidylinositol 3-kinase (PIK3CA, PIK3R1)
Bos taurus, CORUM

Phosphatidylinositol 3-kinases (PI3Ks) are lipid kinases that phosphorylate phosphatidylinositol 4,5-bisphosphate at the 3-position of the inositol ring, and thus generate phosphatidylinositol 3,4,5-trisphosphate (PIP3 ), which, in turn, initiates a vast array of signaling events. PI3Ks are heterodimers, composed of catalytic and regulatory subunits, that are activated by growth factor-receptor tyrosine kinases.

Functions: ATP binding; plasma membrane; phosphatidylinositol phosphorylation; phosphatidylinositol-mediated signaling
Purification: ion exchange chromatography; affinity chromatography technologies
Reference: PMID 8383968

Subunits (2):
- PIK3CA (phosphatidylinositol-4,5-bisphosphate 3-kinase catalytic subunit alpha): Phosphatidylinositol 4,5-bisphosphate 3-kinase catalytic subunit alpha isoform
- PIK3R1 (phosphoinositide-3-kinase regulatory subunit 1): Phosphatidylinositol 3-kinase regulatory subunit alpha
